adenosine 5'-tetraphosphate(5-) (Homo sapiens): relations recorded in HumanCyc
These relations were computed from reaction records, so a cited paper may support only one of the underlying steps.

adenosine 5'-tetraphosphate(5-) is produced from adenosine 5'-pentaphosphate(6-).
adenosine 5'-tetraphosphate(5-) is used to produce ATP(4-).